1700012B09Rik: innate immunity interactions
Curated in InnateDB. Organism: Mus musculus.

Stat4 interacts with 1700012B09Rik (transcriptional regulation; 1700012B09Rik dna). chromatin immunoprecipitation array, CD4-positive helper T cell, PMID 19710469